# Cx31.1
Class: ion channel
Family: Connexins and Pannexins
Genes: human GJB5; mouse Gjb5; rat Gjb5

Ligands:
- Endogenous: Ca2+ (inhibitor, non-selective; human; blocked by raising external Ca2+)
- Approved drug: flufenamic acid (inhibitor, non-selective; human)
- carbenoxolone (inhibitor, non-selective; human)
- octanol (inhibitor, non-selective; human)